MUC20: pathway-derived functional interactions
Reactome functional interaction network. Organism: Homo sapiens.

MUC20 inhibits (-) [inhibition, same complex, same reaction, shared input] HGF.
MUC20 inhibits (-) [inhibition] GRB2, SOS1.
MUC20 is acted on by [catalysis] A4GNT, B3GNT2, B3GNT3, B3GNT4, B3GNT5, B3GNT6, B3GNT7, B3GNT8, B4GALT5, C1GALT1, C1GALT1C1, CHST4, GALNT1, GALNT10, GALNT11, GALNT12, GALNT13, GALNT14, GALNT15, GALNT2, GALNT3, GALNT4, GALNT5, GALNT6, GALNT7, GALNT8, GALNT9, GCNT1, GCNT3, GCNT4, ST3GAL1, ST3GAL2, ST3GAL3, ST3GAL4, ST6GAL1, ST6GALNAC2, ST6GALNAC4.
MUC20 is functionally linked, without direction, to [same complex, same reaction, shared input] MET.
MUC20 is functionally linked, without direction, to [same complex, shared input] CLEC10A.